# GABA (gamma-Aminobutyrate) shunt
KEGG module M00027
Class: Pathway modules > Amino acid metabolism > Other amino acid metabolism

## Reaction steps
(1) L-Glutamate => 4-Aminobutanoate. L-Glutamate <=> 4-Aminobutanoate + CO2 (R00261, EC 4.1.1.15); catalysed by glutamate decarboxylase (gadB, gadA, K01580). Genes: human GAD1, GAD2; budding yeast GAD1; Arabidopsis GAD2, GAD3, GAD4, GAD5, GAD; E. coli gadB, gadA.
(2) 4-Aminobutanoate => Succinate semialdehyde. 4-Aminobutanoate + 2-Oxoglutarate <=> Succinate semialdehyde + L-Glutamate (R01648, EC 2.6.1.19); catalysed by 4-aminobutyrate aminotransferase (puuE, K00823), 4-aminobutyrate aminotransferase / (S)-3-amino-2-methylpropionate transaminase / 5-aminovalerate transaminase (gabT, K07250), 4-aminobutyrate aminotransferase / (S)-3-amino-2-methylpropionate transaminase (ABAT, K13524). Genes: human ABAT; budding yeast UGA1; E. coli puuE, gabT. Alternatively: 4-Aminobutanoate + Pyruvate <=> Succinate semialdehyde + L-Alanine (R10178, EC 2.6.1.96); catalysed by 4-aminobutyrate---pyruvate transaminase (POP2, K16871). Genes: Arabidopsis POP2.
(3) Succinate semialdehyde => Succinate. Succinate semialdehyde + NAD+ + H2O <=> Succinate + NADH + H+ (R00713, EC 1.2.1.16, 1.2.1.24); catalysed by succinate-semialdehyde dehydrogenase / glutarate-semialdehyde dehydrogenase (gabD, K00135), succinate-semialdehyde dehydrogenase (ALDH5A1, K00139), succinate-semialdehyde dehydrogenase, mitochondrial (SSADH, K17761). Genes: human ALDH5A1; budding yeast UGA2; Arabidopsis ALDH5F1; E. coli gabD. Alternatively: Succinate semialdehyde + NADP+ + H2O <=> Succinate + NADPH + H+ (R00714, EC 1.2.1.16, 1.2.1.79); catalysed by succinate-semialdehyde dehydrogenase / glutarate-semialdehyde dehydrogenase (gabD, K00135). Genes: budding yeast UGA2; E. coli gabD.

## Required orthologs, block by block
(1) glutamate decarboxylase (gadB, gadA, K01580)
(2) 4-aminobutyrate aminotransferase / (S)-3-amino-2-methylpropionate transaminase (ABAT, K13524) or 4-aminobutyrate aminotransferase / (S)-3-amino-2-methylpropionate transaminase / 5-aminovalerate transaminase (gabT, K07250) or 4-aminobutyrate aminotransferase (puuE, K00823) or 4-aminobutyrate---pyruvate transaminase (POP2, K16871)
(3) succinate-semialdehyde dehydrogenase / glutarate-semialdehyde dehydrogenase (gabD, K00135) or succinate-semialdehyde dehydrogenase (ALDH5A1, K00139) or succinate-semialdehyde dehydrogenase, mitochondrial (SSADH, K17761)

## Logical definition
K01580 (K13524,K07250,K00823,K16871) (K00135,K00139,K17761)

## Pathways
* Alanine, aspartate and glutamate metabolism (map00250)
* Butanoate metabolism (map00650)
* Metabolic pathways (map01100)
